# T-box(Leu) regulon

Organism: Clostridium cellulolyticum H10
Source: RegPrecise 3
Regulator type: RNA regulatory element
Size: 6 genes in 2 operons
Method: comparative genomics reconstruction; positions are relative to the first gene's start codon

Regulated operons:
- leuS. Element: TTAAAGTTATGAAGC... at -258 (score 105). Genes: leuS (Ccel_3454): Leucyl-tRNA synthetase (EC 6.1.1.4).
- ilvB-ilvH-ilvC-leuA2-leuA. Element: TATACAGCTTATGAT... at -327 (score 86.7). Genes: ilvB (Ccel_3437): Acetolactate synthase large subunit (EC 2.2.1.6); ilvH (Ccel_3436): Acetolactate synthase small subunit (EC 2.2.1.6); ilvC (Ccel_3435): Ketol-acid reductoisomerase (EC 1.1.1.86); leuA2 (Ccel_3434): 2-isopropylmalate synthase (EC 2.3.3.13); leuA (Ccel_3433): 2-isopropylmalate synthase (EC 2.3.3.13).

Biological process: Amino acid metabolism
Effector: Leu-tRNA
Regulator family: RF00230
Regulog: T-box(Leu) - Clostridiaceae
